# DACT3
Organism: Homo sapiens
Identifier: Q96B18
Protein name: Dapper homolog 3

Regulation collected from pathway and interaction resources:
1. EZH2 (Histone-lysine N-methyltransferase EZH2) represses transcription of DACT3 [ExTRI, SIGNOR, TRRUST; PMID 22144423]
2. NKX2-5 (Homeobox protein Nkx-2.5) represses transcription of DACT3 [TRRUST, DoRothEA confidence D; PMID 19479054]
3. hsa-miR-31 targets the mRNA of DACT3 [miRTarBase; PMID 21048943]
4. hsa-miR-638 targets the mRNA of DACT3 [miRTarBase; PMID 28108314]
5. hsa-miR-9 targets the mRNA of DACT3 [miRTarBase; PMID 35598381]
6. Binding partners, no direction known: CSNK1D [SPIKE; PMID 21718540]; CSNK1E [SPIKE; PMID 21718540]; DVL1 [SPIKE; PMID 11970895, 16446366]

Intercellular roles and location: intracellular